Diagram showing the l-Cit metabolic pathway
Heat Stress Biomarker Amino Acids and Neuropeptide Afford Thermotolerance in Chicks. Vishwajit S. Chowdhury. J Poult Sci. 2019 Jan 25;56(1):1-11. PMC6993887, F1

Diagram showing the l-Cit metabolic pathway. Enzymes for all steps of the biochemical pathway are shown. Notably, chickens lack carbamoyl phosphate synthetase, which is necessary for the synthesis of l-Cit from l-Orn (). Therefore, chickens cannot synthesize l-Cit from l-Orn (indicated with a cross). l-Arg, l-arginine; l-Cit, l-citrulline; NO, nitric oxide. This image was reprinted from Journal of Thermal Biology, 69: 163–170 with permission from Elsevier as the authors' right.

Possible Homo sapiens genes, matched automatically to the figure's text: ARHGEF12
